MNXR103622: RE2139

Reaction: N-retinylidene-N-retinylethanolamine (MNXM114152) = Iso-A2E(11-cis) (MNXM729784)
Mass and charge balanced.
Compounds:
- N-retinylidene-N-retinylethanolamine (MNXM114152; chebi:71980), C42H58NO, charge 1, SMILES CC1=C(/C=C/C(C)=C/C=C/C2=CC=[N+](CCO)C(/C=C(C)/C=C/C=C(C)/C=C/C3=C(C)CCCC3(C)C)=C2)C(C)(C)CCC1
- Iso-A2E(11-cis) (MNXM729784; biggM:CE5753), C42H58NO, charge 1, SMILES CC(C=CC1=C(C)CCCC1(C)C)=CC=CC(C)=CC1=[N+](CCO)C=CC(/C=C\C=C(/C)C=CC2=C(C)CCCC2(C)C)=C1

The same reaction in each source database:
- BiGG RE2139C (RE2139): Iso-A2E(11-cis) = N-retinylidene-N-retinylethanolamine
